EC 1.14.13.237: aliphatic glucosinolate S-oxygenase (BRENDA)
Reaction: an omega-(methylsulfanyl)alkyl-glucosinolate + NADPH + H+ + O2 = an omega-(methylsulfinyl)alkyl-glucosinolate + NADP+ + H2O
Class: Oxidoreductases > Acting on paired donors, with incorporation or reduction of molecular oxygen > With NADH or NADPH as one donor, and incorporation of one atom of oxygen into the other donor
Synonyms: flavin-containing monooxygenase, flavin-containing monooxygenase GS-OX1, flavin-monooxygenase GS-OX1, FMO GS-OX1, FMOGS-OX1, FMOGS-OX2, FMOGS-OX3, FMOGS-OX4, FMOGS-OX5, FMOGS-OX6, FMOGS-OX7, GS-OX1, omega-(methylthio)alkylglucosinolate S-oxygenase
MetaCyc pathways: glucosinolate biosynthesis from dihomomethionine; glucosinolate biosynthesis from hexahomomethionine; glucosinolate biosynthesis from homomethionine; glucosinolate biosynthesis from pentahomomethionine; glucosinolate biosynthesis from tetrahomomethionine; glucosinolate biosynthesis from trihomomethionine

Kong, W.; Li, J.; Yu, Q.; Cang, W.; Xu, R.; Wang, Y.; Ji, W. Two novel flavin-containing monooxygenases involved in biosynthesis of aliphatic glucosinolates (2016), Front. Plant Sci., 7, 1292 .
Organisms: Arabidopsis thaliana
Protein: ecotype Col-0
Natural substrates and products: an omega-(methylthio)alkyl-glucosinolate + NADPH + H+ + O2 -> an omega-(methylsulfinyl)alkyl-glucosinolate + NADP+ + H2O
Substrates and products: 3-methylthiopropyl-glucosinolate + NADPH + H+ + O2 -> 3-methylsulfinylpropyl-glucosinolate + NADP+ + H2O; 4-methylthiobutyl-glucosinolate + NADPH + H+ + O2 -> 4-methylsulfinylbutyl-glucosinolate + NADP+ + H2O; 5-methylthiopentyl-glucosinolate + NADPH + H+ + O2 -> 5-methylsulfinylpentyl-glucosinolate + NADP+ + H2O; 6-methylthiohexyl-glucosinolate + NADPH + H+ + O2 -> 6-methylsulfinylhexyl-glucosinolate + NADP+ + H2O; 7-methylthioheptyl-glucosinolate + NADPH + H+ + O2 -> 7-methylsulfinylheptyl-glucosinolate + NADP+ + H2O; 8-methylthiooctyl-glucosinolate + NADPH + H+ + O2 -> 8-methylsulfinyloctyl-glucosinolate + NADP+ + H2O; desulfo-4-methylsulfinylbutyl-glucosinolate + NADPH + H+ + O2 -> desulfo-4-methylsulfinylbutyl-glucosinolate + NADP+ + H2O
Cofactors: flavin; NADPH
Expression: up-regulated (isoforms FMOGS-OX1, FMOGS-OX2, FMOGS-OX6, and MYB28 show upregulation (5fold) toward absisic acid, isoforms FMOGS-OX5, FMOGS-OX6, and FMOGS-OX7 toward 20 mM 20 mM 1-aminocyclopropane-1-carboxylic acid, isoform FMOGS-OX1 toward 0.05 mM methyl jasmonate, isoform FMOGS-OX7 toward 0.2 mM salicylic acid, and isoforms FMOGS-OX2 and FMOGS-OX5 toward 0.1 mM iodoacetic acid)
Source tissue: cotyledon; hypocotyl; leaf; radicle; root; seedling; vascular tissue
Cloning: expressed in Escherichia coli Top10 cells
Names used: flavin-containing monooxygenase; FMOGS-OX1 (isoform); FMOGS-OX2 (isoform); FMOGS-OX3 (isoform); FMOGS-OX4 (isoform); FMOGS-OX5 (isoform); FMOGS-OX6 (isoform); FMOGS-OX7 (isoform)

Li, J.; Kristiansen, K.A.; Hansen, B.G.; Halkier, B.A. Cellular and subcellular localization of flavin-monooxygenases involved in glucosinolate biosynthesis (2011), J. Exp. Bot., 62, 1337-1346 .
Organisms: Arabidopsis thaliana
Protein: FMOGS-OX1 (Q9SS04) (ecotype Columbia)
Natural substrates and products: an omega-(methylthio)alkyl-glucosinolate + NADPH + H+ + O2 -> an omega-(methylsulfinyl)alkyl-glucosinolate + NADP+ + H2O
Cofactors: NADPH
Localisation: cytosol
Source tissue: anther; cotyledon; epidermal cell; flower stalk; hypocotyl; leaf; petal; phloem; radicle; sepal; stigma; vascular tissue; xylem
Subunits: x * 52000, SDS-PAGE
Cloning: expressed in Nicotiana tabacum leaves and Escherichia coli
Names used: FMO GS-OX1

Guo, L.; Yang, R.; Gu, Z. Cloning of genes related to aliphatic glucosinolate metabolism and the mechanism of sulforaphane accumulation in broccoli sprouts under jasmonic acid treatment (2016), J. Sci. Food. Agric., 96, 4329-4336 .
Organisms: Brassica oleracea var. italica
Protein: A0A1P7ZDJ6 (broccoli)
Natural substrates and products: glucoerucin + NADPH + H+ + O2 -> glucoraphanin + NADP+ + H2O
Cofactors: NADPH
Expression: up-regulated (enzyme expression is increased under jasmonic acid treatment (0.1 mM))
Subunits: x * 51760, calculated from amino acid sequence
pI: 6.1 (calculated from amino acid sequence)
Names used: flavin-containing monooxygenase GS-OX1; FMOGS-OX1

Hansen, B.G.; Kliebenstein, D.J.; Halkier, B.A. Identification of a flavin-monooxygenase as the S-oxygenating enzyme in aliphatic glucosinolate biosynthesis in Arabidopsis (2007), Plant J., 50, 902-910 .
Organisms: Arabidopsis thaliana
Protein: FMOGS-OX1 (Q9SS04)
Natural substrates and products: an omega-(methylthio)alkyl-glucosinolate + NADPH + H+ + O2 -> an omega-(methylsulfinyl)alkyl-glucosinolate + NADP+ + H2O
Substrates and products: 3-methylthiopropyl-glucosinolate + NADPH + H+ + O2 -> 3-methylsulfinylpropyl-glucosinolate + NADP+ + H2O; 4-methylthiobutyl-glucosinolate + NADPH + H+ + O2 -> 4-methylsulfinylbutyl-glucosinolate + NADP+ + H2O; 5-methylthiopentyl-glucosinolate + NADPH + H+ + O2 -> 5-methylsulfinylpentyl-glucosinolate + NADP+ + H2O; 6-methylthiohexyl-glucosinolate + NADPH + H+ + O2 -> 6-methylsulfinylhexyl-glucosinolate + NADP+ + H2O; 7-methylthioheptyl-glucosinolate + NADPH + H+ + O2 -> 7-methylsulfinylheptyl-glucosinolate + NADP+ + H2O; 8-methylthiooctyl-glucosinolate + NADPH + H+ + O2 -> 8-methylsulfinyloctyl-glucosinolate + NADP+ + H2O; desulfo-4-methylsulfinylbutyl-glucosinolate + NADPH + H+ + O2 -> desulfo-4-methylsulfinylbutyl-glucosinolate + NADP+ + H2O; no activity with methionine, dihomomethionine and 5-methylthiopentaldoxime
Cofactors: NADPH
Source tissue: seed
Cloning: expressed in Escherichia coli Top10 cells
Names used: flavin-monooxygenase GS-OX1; FMOGS-OX1

Li, J.; Hansen, B.G.; Ober, J.A.; Kliebenstein, D.J.; Halkier, B.A. Subclade of flavin-monooxygenases involved in aliphatic glucosinolate biosynthesis (2008), Plant Physiol., 148, 1721-1733 .
Organisms: Arabidopsis thaliana
Protein: FMOGS-OX5 (A8MRX0), FMOGS-OX4 (Q93Y23), FMOGS-OX2 (Q94K43), FMOGS-OX1 (Q9SS04), FMOGS-OX3 (Q9SXE1)
Natural substrates and products: an omega-(methylthio)alkyl-glucosinolate + NADPH + H+ + O2 -> an omega-(methylsulfinyl)alkyl-glucosinolate + NADP+ + H2O
Substrates and products: 3-methylthiopropyl-glucosinolate + NADPH + H+ + O2 -> 3-methylsulfinylpropyl-glucosinolate + NADP+ + H2O; 4-methylthiobutyl-glucosinolate + NADPH + H+ + O2 -> 4-methylsulfinylbutyl-glucosinolate + NADP+ + H2O; 5-methylthiopentyl-glucosinolate + NADPH + H+ + O2 -> 5-methylsulfinylpentyl-glucosinolate + NADP+ + H2O; 6-methylthiohexyl-glucosinolate + NADPH + H+ + O2 -> 6-methylsulfinylhexyl-glucosinolate + NADP+ + H2O; 7-methylthioheptyl-glucosinolate + NADPH + H+ + O2 -> 7-methylsulfinylheptyl-glucosinolate + NADP+ + H2O; 8-methylthiooctyl-glucosinolate + NADPH + H+ + O2 -> 8-methylsulfinyloctyl-glucosinolate + NADP+ + H2O; desulfo-4-methylsulfinylbutyl-glucosinolate + NADPH + H+ + O2 -> desulfo-4-methylsulfinylbutyl-glucosinolate + NADP+ + H2O
Cofactors: NADPH
Source tissue: leaf; seed
Cloning: expressed in Escherichia coli Top10 cells
Names used: FMOGS-OX1 (isoform); FMOGS-OX2 (isoform); FMOGS-OX3 (isoform); FMOGS-OX4 (isoform); FMOGS-OX5 (isoform)

Li, Y.; Li, R.; Sawada, Y.; Boerzhijin, S.; Kuwahara, A.; Sato, M.; Hirai, M.Y. Abscisic acid-mediated induction of FLAVIN-CONTAINING MONOOXYGENASE 2 leads to reduced accumulation of methylthioalkyl glucosinolates in Arabidopsis thaliana (2021), Plant Sci., 303, 110764 .
Organisms: Arabidopsis thaliana, Arabidopsis thaliana Col-0
Protein: FMOGS-OX4 (Q93Y23), FMOGS-OX2 (Q94K43) (FMOGS-OX4 (Q93Y23): isoform FMOGS-Ox4; FMOGS-OX2 (Q94K43): isoform FMOGS-Ox2) [Arabidopsis thaliana]; FMOGS-OX4 (Q93Y23), FMOGS-OX2 (Q94K43) [Arabidopsis thaliana Col-0]
Natural substrates and products: an omega-(methylsulfanyl)alkyl-glucosinolate + NADPH + H+ + O2 -> an omega-(methylsulfinyl)alkyl-glucosinolate + NADP+ + H2O [Arabidopsis thaliana, Arabidopsis thaliana Col-0]
Cofactors: FAD [Arabidopsis thaliana]; NADPH [Arabidopsis thaliana]
Function: physiological function (in wild-type plants, glucose treatment drastically reduces the accumulation of 4-methylthiobutyl glucosinolate, which is not observed in the FMOGS-Ox2 mutant) [Arabidopsis thaliana]; physiological function (the first step in side-chain modification of aliphatic GSLs is the S-oxygenation of the methylthioalkyl (MT) moiety to the methylsulfinylalkyl (MS) moiety. This reaction is catalyzed by flavin-containing monooxygenase (FMOGS-OX), which is encoded by seven genes in Arabidopsis thaliana) [Arabidopsis thaliana]
Expression: up-regulated (expression of isoforms FMOGS-OX2 and FMOGS-OX4 is induced by glucose treatment, independent of transcription factors MYB28/29 and MYC2/3/4. Glucose-triggered upregulation of FMOGS-OX2 and FMOGS-OX4 is partially regulated by abscisic acid through the key negative regulators ABI1 and ABI2, and the positive regulator SnRK2, but not via the transcription factor ABI5) [Arabidopsis thaliana]; up-regulated (the expression of FMOGS-OX2 and FMOGS-OX4 is induced by glucose treatment, independent of MYB28/29 and MYC2/3/4, the transcription factors that positively regulate aliphatic GSL biosynthesis. Glucose treatment of the abscisic acid (ABA)-related mutants indicated that glucose-triggered upregulation of FMOGS-OX2 and FMOGS-OX4 was partially regulated by ABA through the key negative regulators ABI1 and ABI2, and the positive regulator SnRK2, but not via the transcription factor ABI5. In wild-type plants, glucose treatment drastically reduces the accumulation of 4-methylthiobutyl (4MT) GSL, whereas a decrease in 4MT GSL is not observed in the fmogs-ox2, abi1-1, abi2-1, aba2-1, or aba3-1 mutants. This result indicates that the decreased accumulation of 4MT GSL by glucose treatment is attributed to upregulation of FMOGS-OX2 via the ABA signaling pathway. The expression of the FMOGS-OX2 and FMOGS-OX4 genes is induced by glucose treatment independent of the MYB and MYC transcription factors) [Arabidopsis thaliana]
Source tissue: quantitative RT-PCR enzyme expression analysis in leaves and roots, overview [Arabidopsis thaliana]; root [Arabidopsis thaliana]; rosette leaf [Arabidopsis thaliana]; seedling [Arabidopsis thaliana]
Cloning: gene FMOGS-OX2, quantitative real-time PCR enzyme expression analysis [Arabidopsis thaliana]; gene FMOGS-OX4, quantitative real-time PCR enzyme expression analysis [Arabidopsis thaliana]
Names used: flavin-containing monooxygenase 2 [Arabidopsis thaliana]; flavin-containing monooxygenase 4 [Arabidopsis thaliana]; FMO2 [Arabidopsis thaliana]; FMO4 [Arabidopsis thaliana]; FMOGS-OX [Arabidopsis thaliana]; FMOGS-OX2 [Arabidopsis thaliana]; FMOGS-OX4 [Arabidopsis thaliana]